A mathematical model


Species
- Inh: initial 0; KEGG C00039; CHEBI:16991
- Inh_T1: initial 0; KEGG C00039; CHEBI:16991
- T1: initial 38.5; KEGG C00039; CHEBI:16991
- T1_alpha: initial 0; KEGG C00039; CHEBI:16991
- T2: initial 3.89; KEGG C00039; CHEBI:16991
- T2_beta: initial 0; KEGG C00039; CHEBI:16991
- T3: initial 38.5; KEGG C00039; CHEBI:16991
- T3_Inh: initial 0; KEGG C00039; CHEBI:16991
- alpha: initial 10; KEGG C00039; CHEBI:16991
- alpha_T1: initial 0; KEGG C00039; CHEBI:16991
- alpha_T1_alpha: initial 0; KEGG C00039; CHEBI:16991
- alpha_T2: initial 0; KEGG C00039; CHEBI:16991
- alpha_T2_beta: initial 0; KEGG C00039; CHEBI:16991
- alpha_alpha_T1: initial 0; KEGG C00039; CHEBI:16991
- alpha_beta_T2: initial 0; KEGG C00039; CHEBI:16991
- beta: initial 0; KEGG C00039; CHEBI:16991
- beta_Inh_T3: initial 0; KEGG C00039; CHEBI:16991
- beta_T3: initial 0; KEGG C00039; CHEBI:16991
- beta_T3_Inh: initial 0; KEGG C00039; CHEBI:16991
- empty: initial 0; fixed

Reactions
1. ass_aa_l (non-covalent binding): alpha + T1 <=> alpha_T1
   rate = sample * (k0d * T1 * alpha - k0r * alpha_T1)
   GO:0003677
2. ass_ab_l (non-covalent binding): T2 + alpha <=> alpha_T2
   rate = sample * (k7d * alpha * T2 - k7r * alpha_T2)
   GO:0003677
3. ass_bc_l (non-covalent binding): T3 + beta <=> beta_T3
   rate = sample * (k14d * beta * T3 - k14r * beta_T3)
   GO:0003677
4. ass_bc_r (non-covalent binding): Inh + T3 <=> T3_Inh
   rate = sample * (k16d * T3 * Inh - k16r * T3_Inh)
   GO:0003677
5. ass_bc_rl (non-covalent binding): T3_Inh + beta <=> beta_T3_Inh
   rate = sample * (k17d * beta * T3_Inh - k17r * beta_T3_Inh)
   GO:0003677
6. dis_aa (dissociation): alpha_T1_alpha => alpha_alpha_T1 + alpha
   rate = sample * k5d * alpha_T1_alpha
   GO:0003887, EC 2.7.7.7
7. dis_ab (composite process): alpha_T2_beta => alpha_beta_T2 + beta
   rate = sample * k12d * alpha_T2_beta
   GO:0003887, EC 2.7.7.7
8. dis_bc (composite process): beta_T3_Inh => beta_Inh_T3 + Inh
   rate = sample * k19d * beta_T3_Inh
   GO:0003887, EC 2.7.7.7
9. exo_a (degradation): alpha <=> empty
   rate = sample * k24d * alpha
   GO:0004527
10. exo_b (degradation): beta <=> empty
   rate = sample * k25d * beta
   GO:0004527
11. exo_c (degradation): Inh <=> empty
   rate = sample * k26d * Inh
   GO:0004527
12. inh_ac (non-covalent binding): Inh + T1 <=> Inh_T1
   rate = sample * (k21d * T1 * Inh - k21r * Inh_T1)
   GO:0003677
13. inh_displ_ac (non-covalent binding): Inh + T1_alpha <=> Inh_T1 + alpha
   rate = sample * (k22d * T1_alpha * Inh - k22r * alpha * Inh_T1)
   GO:0003677
14. m_ass_aa_lr (dissociation): alpha_T1_alpha <=> alpha_T1 + alpha
   rate = sample * (k1d * alpha_T1_alpha - k1r * alpha * alpha_T1)
   GO:0003677
15. m_ass_aa_r (dissociation): T1_alpha <=> alpha + T1
   rate = sample * (k2d * T1_alpha - k2r * T1 * alpha)
   GO:0003677
16. m_ass_aa_rl (dissociation): alpha_T1_alpha <=> T1_alpha + alpha
   rate = sample * (k3d * alpha_T1_alpha - k3r * alpha * T1_alpha)
   GO:0003677
17. m_ass_ab_lr (dissociation): alpha_T2_beta <=> beta + alpha_T2
   rate = sample * (k8d * alpha_T2_beta - k8r * alpha_T2 * beta)
   GO:0003677
18. m_ass_ab_r (dissociation): T2_beta <=> beta + T2
   rate = sample * (k9d * T2_beta - k9r * T2 * beta)
   GO:0003677
19. m_ass_ab_rl (dissociation): alpha_T2_beta <=> T2_beta + alpha
   rate = sample * (k10d * alpha_T2_beta - k10r * alpha * T2_beta)
   GO:0003677
20. m_ass_bc_lr (dissociation): beta_T3_Inh <=> Inh + beta_T3
   rate = sample * (k15d * beta_T3_Inh - k15r * beta_T3 * Inh)
   GO:0003677
21. m_inh_displ_ca (non-covalent binding): Inh_T1 + alpha <=> Inh + alpha_T1
   rate = sample * (k23d * alpha * Inh_T1 - k23r * alpha_T1 * Inh)
   GO:0003677
22. nick_aa (cleavage): alpha_alpha_T1 => alpha_T1_alpha
   rate = sample * k6d * alpha_alpha_T1
   GO:0004519
23. nick_ab (cleavage): alpha_beta_T2 => alpha_T2_beta
   rate = sample * k13d * alpha_beta_T2
   GO:0004519
24. nick_bc (cleavage): beta_Inh_T3 => beta_T3_Inh
   rate = sample * k20d * beta_Inh_T3
   GO:0004519
25. pol_aa (composite process): alpha_T1 => alpha_alpha_T1
   rate = sample * k4d * alpha_T1
   GO:0003887, EC 2.7.7.7
26. pol_ab (composite process): alpha_T2 => alpha_beta_T2
   rate = sample * k11d * alpha_T2
   GO:0003887, EC 2.7.7.7
27. pol_bc (composite process): beta_T3 => beta_Inh_T3
   rate = sample * k18d * beta_T3
   GO:0003677

Rules and equations
- alpha_total = alpha + alpha_T1 + T1_alpha + 2 * alpha_T1_alpha + alpha_T2 + alpha_T2_beta + alpha_T2
- beta_total = beta + T2_beta + alpha_T2_beta + beta_T3 + beta_T3_Inh
- Inh_total = Inh + T3_Inh + beta_T3_Inh + Inh_T1
- fluorescence = -0.38 + 0.00093 * (11 * (alpha_T1 + T1_alpha + alpha_T2 + T2_beta + beta_T3) + 16 * (T3_Inh + Inh_T1) + 22 * (alpha_T1_alpha + alpha_alpha_T1 + alpha_T2_beta + alpha_beta_T2) + 27 * (beta_T3_Inh + beta_Inh_T3))
- Bp_concentration = 11 * (alpha_T1 + T1_alpha + alpha_T2 + T2_beta + beta_T3) + 16 * (T3_Inh + Inh_T1) + 22 * (alpha_T1_alpha + alpha_alpha_T1 + alpha_T2_beta + alpha_beta_T2) + 27 * (beta_T3_Inh + beta_Inh_T3)

Parameters
k0d = 0.0294; k0r = 3.43458 per min; k10d = 3.43458 per min; k10r = 0.0294; k11d = 11.8408 per min; k12d = 9.22398 per min; k13d = 2.60186 per min; k14d = 0.0171; k14r = 0.610714 per min; k15d = 0.00186297 per min; k15r = 0.027; k16d = 0.027
k16r = 0.00186297 per min; k17d = 0.0171; k17r = 0.610714 per min; k18d = 17.024 per min; k19d = 5.56685 per min; k1d = 3.43458 per min; k1r = 0.0294; k20d = 3.2064 per min; k21d = 0.027; k21r = 0.00608108 per min; k22d = 0.021546; k22r = 4.15391e-05
k23d = 4.15391e-05; k23r = 0.021546; k24d = 0.411 per min; k25d = 0.485802 per min; k26d = 1.7262 per min; k2d = 3.43458 per min; k2r = 0.0294; k3d = 3.43458 per min; k3r = 0.0294; k4d = 15.2 per min; k5d = 11.8408 per min; k6d = 3.34 per min
k7d = 0.0294; k7r = 3.43458 per min; k8d = 0.610714 per min; k8r = 0.0171; k9d = 0.610714 per min; k9r = 0.0171

This is montagne1 (SBML model, repository ICB-DCM/solverstudy).